Pathway: 7,8-dihydroneopterin triphosphate biosynthesis
Organism: Saccharolobus solfataricus (strain ATCC 35092 / DSM 1617 / JCM 11322 / P2) (Sulfolobus solfataricus)

Class: Cofactor biosynthesis

Sub-pathway: 7,8-dihydroneopterin triphosphate from GTP
Step 1 of 1: GTP cyclohydrolase 1, gene folE (SSO0364), UniProt Q980E8, EC 3.5.4.16
  GTP + H2O = 7,8-dihydroneopterin 3'-triphosphate + formate + H(+) [RHEA:17473]
  Evidence for the pathway: by sequence model
